Organism: Homo sapiens

Regulation collected from pathway and interaction resources:
1. MAPK3 (Mitogen-activated protein kinase 3) activates [this gene product] [HPRD, PhosphoSite, SIGNOR, Sparser, Wang, iPTMnet, phosphoELM; PMID 19264160, 19801668, 21965325, 25122769, 25187572, 25867060, 27687725, 29057206]
2. SMAD3 (SMAD family member 3) inhibits [this gene product] [BioGRID, Cui2007, HPRD, NetPath, SIGNOR, SPIKE, Wang; PMID 21986102, 10962029, 10531362, 15084595, 11331591]
3. PRKAA1 (5'-AMP-activated protein kinase catalytic subunit alpha-1) acts on [this gene product] [PhosphoSite; PMID 12231506, 16443755, 22247071, 29988028]
4. SMURF1 (E3 ubiquitin-protein ligase SMURF1) inhibits (majority of sources) or activates [this gene product] [SIGNOR, SPIKE, Wang; PMID 12738770, 14701828, 16299379, 17145710]
5. YAP1 (Transcriptional coactivator YAP1) inhibits [this gene product] [HINT, HPRD, SIGNOR; PMID 10228168, 25751140, 14765127, 22153608]
6. EP300 (Histone acetyltransferase p300) activates [this gene product] [HPRD, SIGNOR; PMID 12697832, 20851880, 22298955]
7. HDAC4 (Histone deacetylase 4) inhibits [this gene product] [BioGRID, HPRD, SIGNOR; PMID 15537544, 16613856, 22298955]
8. AKT1 (RAC-alpha serine/threonine-protein kinase) acts on [this gene product] [HPRD, PhosphoSite, Reactome, iPTMnet, phosphoELM; PMID 23389849, 30910359]
9. CDK4 (Cyclin-dependent kinase 4) acts on [this gene product] [PhosphoSite; PMID 16407259, 21913213]
10. CEBPB (CCAAT/enhancer-binding protein beta) activates [this gene product] [HPRD, SPIKE; PMID 11668178, 15713650]
11. HDAC3 (Histone deacetylase 3) inhibits [this gene product] [BioGRID, HPRD, Wang; PMID 18321663, 15292260]
12. HDAC5 (Histone deacetylase 5) inhibits [this gene product] [SIGNOR; PMID 16613856, 22298955]
13. KAT6B (Histone acetyltransferase KAT6B) activates [this gene product] [HPRD, SIGNOR, SPIKE; PMID 11965546, 16713569]
14. MAPK14 (Mitogen-activated protein kinase 14) activates [this gene product] [SIGNOR, Sparser; PMID 29057206, 20551513]
15. PPM1D (Protein phosphatase 1D) activates [this gene product] [IntAct, Reactome, SIGNOR; PMID 22065775, 23907458]
16. SMAD1 (SMAD family member 1) activates [this gene product] [BioGRID, SIGNOR; PMID 17215250, 22298955]
17. SOX9 (Transcription factor SOX-9) inhibits [this gene product] [DIP, HINT, Wang; PMID 17142326, 20593410]
18. CDK1 (Cyclin-dependent kinase 1) activates [this gene product] [ELM, HPRD, PhosphoPoint, PhosphoSite, SIGNOR, dbPTM, iPTMnet, phosphoELM; PMID 16407259]
19. DDX5 (Probable ATP-dependent RNA helicase DDX5) activates [this gene product] [SIGNOR; PMID 17960593]
20. DUSP1 (Dual specificity protein phosphatase 1) activates [this gene product] [SIGNOR; PMID 27031422]
21. GSK3B (Glycogen synthase kinase-3 beta) inhibits [this gene product] [SIGNOR; PMID 17786208]
22. KAT6A (Histone acetyltransferase KAT6A) activates [this gene product] [SIGNOR; PMID 11965546]
23. KAT6A+KAT6B complex activates [this gene product] [SIGNOR; PMID 11965546]
24. LEF1 (Lymphoid enhancer-binding factor 1) inhibits [this gene product] [HPRD, Wang; PMID 12551949]
25. MAP3K4 (Mitogen-activated protein kinase kinase kinase 4) acts on [this gene product] [CancerCellMap, Cui2007, HPRD, PhosphoPoint, Wang; PMID 15262978]
26. PRKCD (Protein kinase C delta type) acts on [this gene product] [HPRD, PhosphoPoint; PMID 16421932]
27. SMAD1+SMAD4 complex activates [this gene product] [SIGNOR; PMID 15573378]
28. SMAD4+SMAD5 complex activates [this gene product] [SIGNOR; PMID 15573378]
29. SMAD4+SMAD9 complex activates [this gene product] [SIGNOR; PMID 15573378]
30. STUB1 (E3 ubiquitin-protein ligase CHIP) inhibits [this gene product] [Lit-BM-17, SIGNOR; PMID 18541707]
31. WWTR1 (WW domain-containing transcription regulator protein 1) activates [this gene product] [SIGNOR; PMID 22153608]
32. Signalling regulators without a cited paper, each inhibits [this gene product]: AKR1B1, HDAC7 [Wang]
33. Signalling regulators without a cited paper, each activates [this gene product]: BMP2, FGFR2, FHL2, HES1, IGF1, MAPK1 [Wang]; PRKACA [KEGG]
34. Signalling regulators without a cited paper, each acts on [this gene product]: MAPK8 [PhosphoSite, iPTMnet]
35. DLX5 (Homeobox protein DLX-5) induces transcription of [this gene product] [ExTRI, NTNU.Curated, Pavlidis2021, SIGNOR, TFactS; PMID 12815054, 15383550, 16115867, 17060321, 17335796, 21187071, 22298955, 24355298, 24692107]
36. MSX2 (Homeobox protein MSX-2) represses transcription of [this gene product] [ExTRI, GEREDB, NTNU.Curated, Pavlidis2021; PMID 11683913, 15383550, 16115867, 17060321]
37. PPARG (Peroxisome proliferator-activated receptor gamma) represses transcription of [this gene product] [ExTRI, GEREDB, NTNU.Curated; PMID 12704187, 12878983, 18715135, 20589837]
38. [this gene product] ([this gene product]) induces transcription of [this gene product] [ExTRI, NTNU.Curated, SIGNOR; PMID 10215629, 11331591, 12112009, 12890574]
39. TWIST1 (Twist-related protein 1) represses transcription of [this gene product] [GEREDB, NTNU.Curated, SIGNOR, TRRUST, DoRothEA confidence D; PMID 12270142, 15030764, 21503964, 21931630]
40. CEBPB (CCAAT/enhancer-binding protein beta) represses transcription of [this gene product] [ExTRI, NTNU.Curated; PMID 17579210, 21302301, 21612856]
41. CTNNB1 (Catenin beta-1) induces transcription of [this gene product] [NTNU.Curated, Pavlidis2021, TFactS; PMID 16043491, 16575901, 24692107]
42. FOXO1 (Forkhead box protein O1) induces transcription of [this gene product] [ExTRI, NTNU.Curated, TFactS; PMID 20650891, 21281751, 21471200]
43. TCF7 (Transcription factor 7) induces transcription of [this gene product] [Pavlidis2021, TFactS; PMID 16043491, 16575901, 24692107]
44. LEF1 (Lymphoid enhancer-binding factor 1) induces transcription of [this gene product] [ExTRI, NTNU.Curated, TFactS; PMID 16043491, 16575901]
45. MEF2C (Myocyte-specific enhancer factor 2C) induces transcription of [this gene product] [Pavlidis2021; PMID 21652706, 24692107]
46. NKX3-2 (Homeobox protein Nkx-3.2) represses transcription of [this gene product] [ExTRI, GEREDB, GOA, NTNU.Curated; PMID 15703179, 19306868]
47. SMAD1 (SMAD family member 1) induces transcription of [this gene product] [GOA, Pavlidis2021; PMID 19664780, 24692107]
48. SMAD2 (SMAD family member 2) represses transcription of [this gene product] [ExTRI, GEREDB, NTNU.Curated; PMID 15599395, 9812998]
49. SMAD3 (SMAD family member 3) represses transcription of [this gene product] [ExTRI, NTNU.Curated; PMID 11331591, 21612856]
50. SOX9 (Transcription factor SOX-9) represses transcription of [this gene product] [ExTRI, GEREDB, NTNU.Curated; PMID 19306868, 20593410]
51. TWIST2 (Twist-related protein 2) represses transcription of [this gene product] [SIGNOR, TRRUST, DoRothEA confidence D; PMID 12270142, 21931630]
52. ARID4A (AT-rich interactive domain-containing protein 4A) induces transcription of [this gene product] [ExTRI, GEREDB, NTNU.Curated; PMID 20509905]
53. CBFB (Core-binding factor subunit beta) induces transcription of [this gene product] [TRRUST; PMID 24648201]
54. CUX1 (Homeobox protein cut-like 1) induces transcription of [this gene product] [GEREDB, NTNU.Curated; PMID 17060321]
55. CUX1 (Protein CASP) induces transcription of [this gene product] [GEREDB, NTNU.Curated; PMID 17060321]
56. DLX3 (Homeobox protein DLX-3) induces transcription of [this gene product] [ExTRI, NTNU.Curated, SIGNOR; PMID 17060321]
57. ELK1 (ETS domain-containing protein Elk-1) induces transcription of [this gene product] [ExTRI, NTNU.Curated, TFactS, DoRothEA confidence D; PMID 19017640]
58. EPAS1 (Endothelial PAS domain-containing protein 1) induces transcription of [this gene product] [ExTRI, TFactS; PMID 18442887]
59. ESR1 (Estrogen receptor) induces transcription of [this gene product] [PAZAR, RegNetwork, TRED, TRRUST, DoRothEA confidence A; PMID 11604227]
60. ESRRA (Steroid hormone receptor ERR1) induces transcription of [this gene product] [NTNU.Curated; PMID 23403054]
61. FOXO3 (Forkhead box protein O3) induces transcription of [this gene product] [ExTRI, NTNU.Curated; PMID 21713995]
62. FOXP3 (Forkhead box protein P3) regulates transcription of [this gene product] [HTRIdb; PMID 20554955]
63. GFI1 (Zinc finger protein Gfi-1) represses transcription of [this gene product] [ExTRI, NTNU.Curated; PMID 22042697]
64. GLI1 (Transcription activator GLI1) induces transcription of [this gene product] [Pavlidis2021; PMID 23383321]
65. HDAC4 (Histone deacetylase 4) represses transcription of [this gene product] [TRRUST; PMID 19509297]
66. HEY2 (Hairy/enhancer-of-split related with YRPW motif protein 2) represses transcription of [this gene product] [GOA; PMID 16025100]
67. ID1 (DNA-binding protein inhibitor ID-1) induces transcription of [this gene product] [ExTRI, NTNU.Curated; PMID 22821892]
68. JUN (Transcription factor Jun) induces transcription of [this gene product] [FANTOM4, ReMap, RegNetwork, TRED, TRRUST, DoRothEA confidence A; PMID 11604227]
69. KAT6A (Histone acetyltransferase KAT6A) induces transcription of [this gene product] [GOA; PMID 11965546]
70. KAT6B (Histone acetyltransferase KAT6B) induces transcription of [this gene product] [GOA; PMID 11965546]
71. KLF10 (Krueppel-like factor 10) induces transcription of [this gene product] [ExTRI, NTNU.Curated; PMID 21559363]
72. MKX (Homeobox protein Mohawk) induces transcription of [this gene product] [SIGNOR; PMID 33115953]
73. NOTCH1 (Neurogenic locus notch homolog protein 1) represses transcription of [this gene product] [GOA; PMID 16025100]
74. NR0B2 (Nuclear receptor subfamily 0 group B member 2) induces transcription of [this gene product] [ExTRI, NTNU.Curated; PMID 21147283]
75. NR3C1 (Glucocorticoid receptor) represses transcription of [this gene product] [ExTRI, NTNU.Curated; PMID 22422618]
76. PAX5 (Paired box protein Pax-5) induces transcription of [this gene product] [ExTRI, NTNU.Curated; PMID 22807088]
77. PITX1 (Pituitary homeobox 1) represses transcription of [this gene product] [TRRUST, DoRothEA confidence D; PMID 21425961]
78. SNAI1 (Zinc finger protein SNAI1) represses transcription of [this gene product] [ExTRI, NTNU.Curated; PMID 20215006]
79. SNAI2 (Zinc finger protein SNAI2) induces transcription of [this gene product] [ExTRI, NTNU.Curated; PMID 19756381]
80. SOX5 (Transcription factor SOX-5) induces transcription of [this gene product] [Pavlidis2021; PMID 24692107]
81. SOX6 (Transcription factor SOX-6) induces transcription of [this gene product] [Pavlidis2021; PMID 24692107]
82. SP7 (Transcription factor Sp7) induces transcription of [this gene product] [Pavlidis2021; PMID 24692107]
83. TCF7L2 (Transcription factor 7-like 2) induces transcription of [this gene product] [ExTRI, NTNU.Curated; PMID 17684115]
84. TRPS1 (Zinc finger transcription factor Trps1) represses transcription of [this gene product] [ARACNe-GTEx, ExTRI, FANTOM4, NTNU.Curated, TRRUST, DoRothEA confidence A; PMID 16140555]
85. USF1 (Upstream stimulatory factor 1) induces transcription of [this gene product] [ExTRI, NTNU.Curated; PMID 21147283]
86. USF2 (Upstream stimulatory factor 2) induces transcription of [this gene product] [ExTRI, GEREDB, NTNU.Curated; PMID 16786196]
87. XBP1 (X-box-binding protein 1) induces transcription of [this gene product] [ExTRI, NTNU.Curated, ReMap, DoRothEA confidence D; PMID 21907184]
88. hsa-miR-30a-5p targets the mRNA of [this gene product] [miRTarBase; PMID 21767385, 25264196, 26449831, 26708080]
89. hsa-miR-204-5p targets the mRNA of [this gene product] [miRTarBase; PMID 22871591, 25806689, 37453970]
90. hsa-miR-203a-3p targets the mRNA of [this gene product] [miRTarBase; PMID 21159887, 25634212]
91. hsa-miR-23b-3p targets the mRNA of [this gene product] [miRTarBase; PMID 24613919, 33713529]
92. hsa-miR-30a-3p targets the mRNA of [this gene product] [miRTarBase; PMID 26596830, 35093061]
93. hsa-miR-30b-5p targets the mRNA of [this gene product] [miRTarBase, ncRDeathDB; PMID 23316327, 23968872]
94. hsa-miR-30c targets the mRNA of [this gene product] [miRTarBase; PMID 23316327, 37125614]
95. hsa-let-7b-5p targets the mRNA of [this gene product] [miRTarBase; PMID 36611957]
96. hsa-miR-129* targets the mRNA of [this gene product] [miRTarBase; PMID 35950473]
97. hsa-miR-155-5p targets the mRNA of [this gene product] [miRTarBase; PMID 20427544]
98. hsa-miR-195-5p targets the mRNA of [this gene product] [miRTarBase; PMID 21350001]
99. hsa-miR-204-3p targets the mRNA of [this gene product] [miRTarBase; PMID 33505617]
100. hsa-miR-205-5p targets the mRNA of [this gene product] [miRTarBase; PMID 27035764]
101. hsa-miR-20a-3p targets the mRNA of [this gene product] [miRTarBase; PMID 32097913]
102. hsa-miR-218 targets the mRNA of [this gene product] [miRTarBase; PMID 23662917]
103. hsa-miR-25-3p targets the mRNA of [this gene product] [miRTarBase; PMID 33425934]
104. hsa-miR-26a-5p targets the mRNA of [this gene product] [miRTarBase; PMID 35246197]
105. hsa-miR-30b* targets the mRNA of [this gene product] [ncRDeathDB; PMID 23968872]
106. hsa-miR-30d-5p targets the mRNA of [this gene product] [miRTarBase; PMID 21767385]
107. hsa-miR-335 targets the mRNA of [this gene product] [miRTarBase; PMID 21164520]
108. hsa-miR-338 targets the mRNA of [this gene product] [miRTarBase; PMID 36572886]
109. hsa-miR-34c-5p targets the mRNA of [this gene product] [miRTarBase; PMID 23720736]
110. hsa-miR-433-3p targets the mRNA of [this gene product] [miRTarBase; PMID 23353875]
111. hsa-miR-497 targets the mRNA of [this gene product] [miRTarBase; PMID 21350001]
112. Phosphorylation at Ser24 by MAPK3 [PhosphoSite, phosphoELM]
113. Phosphorylation at Ser28 by MAPK3 [HPRD, PhosphoSite, phosphoELM]; AKT1 [HPRD, PhosphoSite, phosphoELM]
114. Phosphorylation at Ser43 by MAPK3 [PhosphoSite, phosphoELM]
115. Dephosphorylation at Ser118 by DUSP1 [SIGNOR; PMID 27031422]
116. Phosphorylation at Ser118 by PRKAA1 [PhosphoSite]; MAPK8 [PhosphoSite]
117. Phosphorylation at Ser196 by AKT1 [PhosphoSite, Reactome]
118. Phosphorylation at Thr198 by AKT1 [PhosphoSite, Reactome]
119. Phosphorylation at Thr200 by AKT1 [PhosphoSite, Reactome]
120. Phosphorylation at Ser275 by MAPK3 [PhosphoSite, phosphoELM]
121. Phosphorylation at Ser294 by MAPK3 [PhosphoSite, SIGNOR, phosphoELM; PMID 19801668]
122. Phosphorylation at Ser312 by MAPK3 [PhosphoSite, SIGNOR, Sparser, phosphoELM; PMID 19801668, 29057206]
123. Phosphorylation at Ser314 by MAPK3 [PhosphoSite, phosphoELM]
124. Phosphorylation at Ser340 by MAPK3 [PhosphoSite, phosphoELM]
125. Phosphorylation at Ser451 by CDK1 [dbPTM; PMID 16407259]
126. Phosphorylation at Ser465 by CDK1 [HPRD, PhosphoSite, SIGNOR, phosphoELM; PMID 16407259]; CDK4 [PhosphoSite]
127. Phosphorylation at Ser503 by MAPK3 [PhosphoSite, phosphoELM]
128. Binding partners, no direction known: AR [CancerCellMap, Cui2007, HPRD, NetPath, SPIKE, Wang; PMID 10521447, 19389811]; AXIN1 [CancerCellMap, HPRD; PMID 15262978]; CAMK2A [Cui2007, Wang]; CBFB [BioGRID, HINT, HPRD; PMID 28500134, 33275876, 33961781, 34591612, 12434156]; DVL2 [CancerCellMap, Cui2007, HPRD, Wang; PMID 15262978]; FOS [HINT, HPRD, KEGG, Lit-BM-17; PMID 11274169, 11641401]; HDAC6 [BioGRID, HPRD; PMID 12391164, 23618908]; MEN1 [SPIKE; PMID 15150273]; SMAD2 [CancerCellMap, Cui2007, HPRD, NetPath, SPIKE, Wang; PMID 10531362]; SMAD6 [HPRD, SPIKE; PMID 16299379, 17145710]; UBTF [HINT, HPRD; PMID 17251981, 20160071]

Intercellular roles and location: intracellular, transmembrane
NetPath pathways: Androgen receptor (AR); Leptin; Transforming growth factor beta (TGF-beta) receptor

Target: RUNX2
Identifier: Q13950
Protein name: Runt-related transcription factor 2